Reaction: DhaK + glyceraldehyde 3-phosphate + dihydroxyacetone = Enzyme-ligand complex
Not balanced or not checked.
Compounds:
- DhaK (MNXM1137279; sabiorkM:31602)
- glyceraldehyde 3-phosphate (MNXM1372044; chebi:17138), C3H7O6P, charge 0, SMILES O=CC(O)COP(=O)(O)O
- dihydroxyacetone (MNXM460; chebi:16016), C3H6O3, charge 0, SMILES O=C(CO)CO
- Enzyme-ligand complex (MNXM162296; sabiorkM:29030)

The same reaction in each source database:
- SABIO-RK: Glyceraldehyde 3-phosphate + Dihydroxyacetone + DhaK = Enzyme-ligand complex

Names: phosphoenolpyruvate--glycerone phosphotransferase
EC numbers: 2.7.1.121 (phosphoenolpyruvate--glycerone phosphotransferase)
Source identifiers: SABIO-RK 15479
MetaNetX MNXR194918
